Compound: 2',3'-Cyclic UMP
KEGG compound C02355

## Properties
- Formula: C9H11N2O8P
- Exact mass: 306.0253
- Mol weight: 306.17

## Reactions
- 2',3'-Cyclic UMP + H2O <=> 3'-UMP (R03538, EC 3.1.4.16)

## Pathways
- Pyrimidine metabolism (map00240)
- Metabolic pathways (map01100)

## Classification
- Compounds with biological roles > Nucleic acids > Cyclic nucleotides > 2',3'-Cyclic nucleotides

## Cross-references
- PubChem: 5402
- ChEBI: 28637
- J-GLOBAL: J380.961G
